EIF1AX (eukaryotic translation initiation factor 1A, X-linked)
Signalling relations curated in SPIKE. Organism: Homo sapiens.

Member of: 43S complex (complex)
Interacts with: TRAF6 (Y2H) [PMID 17145710, 17353931]; PINX1 (IP) [PMID 17353931]; ATXN1 (Y2H) [PMID 16713569]; EIF5 (IP) [PMID 10982835, 16189514]; EIF3C (IP) [PMID 16189514]; RAN (IP) [PMID 16189514]; EIF6 (Y2H) [PMID 17145710, 17353931]; EIF5B (IP) [PMID 12569173, 16189514]; EIF1B (Y2H) [PMID 17145710]; VHL (Y2H) [PMID 17145710]